3alpha,7alpha,12alpha-Trihydroxy-5beta-cholestanoyl-CoA (cpd02898) in ModelSEED biochemistry

formula C48H76N7O20P3S, charge -4, mass 1196.0; SMILES CC(CCC[C@@H](C)C1CCC2C3C(C[C@H](O)[C@@]21C)[C@@]1(C)CC[C@@H](O)C[C@H]1C[C@H]3O)C(=O)SCCNC(=O)CCNC(=O)C(O)C(C)(C)COP(=O)([O-])OP(=O)([O-])OC[C@H]1O[C@@H](n2cnc3c(N)ncnc32)[C@H](O)[C@@H]1OP(=O)([O-])[O-]; InChIKey MNYDLIUNNOCPHG-LLKMTTQRSA-J

KEGG C04760; BiGG cholcoar

Formed in:
- ATP + CoA + 3alpha,7alpha,12alpha-Trihydroxy-5beta-cholestanate <=> PPi + AMP + 3alpha,7alpha,12alpha-Trihydroxy-5beta-cholestanoyl-CoA (rxn03145, EC 6.2.1.7)
- FADH2 + 3alpha,7alpha,12alpha-Trihydroxy-5beta-cholest-24-enoyl-CoA => FAD + 3alpha,7alpha,12alpha-Trihydroxy-5beta-cholestanoyl-CoA (rxn03148, EC 1.3.99.-)